Compound: 3-Sulfanyl-2-(sulfanylmethyl)propanoate
KEGG compound C04371
Also called: 3-Mercapto-2-mercaptomethylpropanoate

## Properties
- Formula: C4H8O2S2
- Exact mass: 151.9966
- Mol weight: 152.24

## Reactions
- Asparagusate + NADH + H+ <=> 3-Sulfanyl-2-(sulfanylmethyl)propanoate + NAD+ (R03761, EC 1.8.1.11)

## Cross-references
- PubChem: 7013
- ChEBI: 17919
- KNApSAcK: C00000305
- J-GLOBAL: J434.425A
